MNXR182598: Ornithine ketoacid aminotransferase

Reaction: L-glutamate 5-semialdehyde (MNXM1093051) + glycine (MNXM29) = glyoxylate (MNXM69) + L-ornithine (MNXM741175)
Mass and charge balanced.
EC numbers: 2.6.1.13 (ornithine aminotransferase)

The same reaction in each source database:
- ModelSEED rxn38906 (Ornithine ketoacid aminotransferase; ORNITHINE--OXO-ACID-AMINOTRANSFERASE-RXN.m.chlamyexp.GLY_GLYOX; Ornithine aminotransferase; Ornithine--oxo-acid aminotransferase): Glyoxalate + Ornithine = Glycine + L-Glutamate5-semialdehyde
